Organism: Shouchella clausii (strain KSM-K16) (Alkalihalobacillus clausii)

Sub-pathway: L-threonine from L-aspartate
Step 4 of 5: Homoserine kinase, gene thrB (ABC2940), UniProt Q5WDT6, EC 2.7.1.39
  L-homoserine + ATP = O-phospho-L-homoserine + ADP + H(+) [RHEA:13985]
  Location: Cytoplasm
  Function: Catalyzes the ATP-dependent phosphorylation of L-homoserine to L-homoserine phosphate.
  Evidence for the pathway: by sequence model

Pathway: L-threonine biosynthesis (amino-acid biosynthesis) in Shouchella clausii (strain KSM-K16) (Alkalihalobacillus clausii).
